Organism: Homo sapiens
Assembly: Heterodimer

Components:
- FOSL1 (Fos-related antigen 1, UniProt P15407), 1 copy
- ATF4 (Cyclic AMP-dependent transcription factor ATF-4, UniProt P18848), 1 copy

Evidence: physical interaction evidence used in manual assertion (ECO:0000353); intact:EBI-26588061
References: PMID 23661758, PMID 28186491, PMID 28566324

Complex: bZIP transcription factor complex, ATF4-FOSL1
Complex Portal accession: CPX-6565
Also called: ATF4-FRA1 transcription factor complex

Transcription factor complex which binds to a specific DNA consensus sequence to regulate transcription. The DNA recognition sequence depends on the composition of the bZIP dimer with the complex either binding to the preferred region of one of the partners or to a novel bZIP cognate site. ATF4 acts both as a regulator of normal cellular processes and also coordinates the general retrograde response to stress, acting downstream of the integrated stress response signaling pathways to decrease global translation.

Properties: Dimerization is mediated by the basic leucine-zipper (bZIP) 60-80 amino acid domain, consisting of a highly conserved DNA binding basic region and a more diversified leucine zipper dimerization region. The latter domain adopts an alpha helical structure where leucine, or leucine-like, side chains line up on the same side of the helix and interact with the alpha helix of the leucine zipper of the other family member to enable dimer formation. DNA binding specificity appears to be linked to low-affinity binding sites which guide transcription factors to their cognate target sites.

Gene Ontology: nucleus (GO:0005634); regulation of transcription by RNA polymerase II (GO:0006357); RNA polymerase II transcription regulatory region sequence-specific DNA binding (GO:0000977); DNA-binding transcription factor activity, RNA polymerase II-specific (GO:0000981); RNA polymerase II transcription regulator complex (GO:0090575); integrated stress response signaling (GO:0140467)